TARS2 (threonyl-tRNA synthetase 2, mitochondrial (putative))
Signalling relations curated in SPIKE. Organism: Homo sapiens.

- Interacts with: EIF4A2 (IP) [PMID 17353931]